Paper: PMC8546859
Pathway figure: Construction of acetyl-CoA and DBAT hybrid metabolic pathway for acetylation of 10-deacetylbaccatin III to baccatin III
